D-Fructose 6-phosphate + D-Glyceraldehyde 3-phosphate = D-Erythrose 4-phosphate + D-Xylulose 5-phosphate ( Pentose phosphate cycle )

Organism: Homo sapiens
Source: INOH (Pathway Commons 12) MI0036614

Steps:

(1) Transference
Inputs: D-Xylulose 5-phosphate + D-Erythrose 4-phosphate
Outputs: D-Glyceraldehyde 3-phosphate + D-Fructose 6-phosphate
Reversible.
Location: cell
Enzyme or catalyst: DKFZP434L1717 (TKTL2) | TKTL1 | TKT
Follows, from another pathway: D-Fructose 1,6-bisphosphate = Dihydroxy-acetone phosphate + D-Glyceraldehyde 3-phosphate ( Pentose phosphate cycle ); D-Sedoheptulose 7-phosphate + D-Glyceraldehyde 3-phosphate = D-Ribose 5-phosphate + D-Xylulose 5-phosphate ( Pentose phosphate cycle ); D-Sedoheptulose 7-phosphate + D-Glyceraldehyde 3-phosphate = D-Erythrose 4-phosphate + D-Fructose 6-phosphate ( Pentose phosphate cycle )

Members (3): TKT, TKTL1, TKTL2